Kinase: CDK7 (cyclin dependent kinase 7)
Species: Homo sapiens
Database: PhosphoSitePlus kinase-substrate dataset
Notation: residue and position, then seven residues on each side, with modifiable residues in lower case

Substrates (26):
- TP53 (tumor protein p53): S371 AHssHLkskkGQsts (in vitro); S376 LkskkGQstsRHkkL (in vitro); S378 skkGQstsRHkkLMF (in vitro); S392 FktEGPDsD______ (in vitro); S33 LPENNVLsPLPsQAM (in vitro)
- HSPA5 (heat shock protein family A (Hsp70) member 5): T69 tPsyVAFtPEGERLI in HSP70 (in vivo and in vitro)
- E2F1 (E2F transcription factor 1): T433 DCDFGDLtPLDF___ (in vivo and in vitro); S403 PEEFISLsPPHEALD (in vivo and in vitro)
- XRN2 (5'-3' exoribonuclease 2): T439 FtPsGILtPHALGsR in XRN_M (in vitro)
- SMAD1 (SMAD family member 1): S206 SSStYPHsPTSSDPG (in vivo)
- MED1 (mediator complex subunit 1): T1457 HsKsPAytPQNLDsE (in vivo and in vitro)
- AR (androgen receptor): S516 VSRVPYPsPTCVkSE (in vitro)
- RB1 (RB transcriptional corepressor 1): S780 strPPtLsPIPHIPr in Rb_C (in vivo); S807 PGGNIyIsPLksPyk in Rb_C (in vivo); S811 IyIsPLksPykIsEG in Rb_C (in vivo)
- RARA (retinoic acid receptor alpha): S77 EIVPsPPsPPPLPRI (in vivo and in vitro)
- CDK4 (cyclin dependent kinase 4): T172 YSYQMALtPVVVTLW in Pkinase (in vitro)
- CDK12 (cyclin dependent kinase 12): T893 sEEsRPytNKVITLW in Pkinase (in vitro)
- POU5F1 (POU class 5 homeobox 1): S12 LASDFAFsPPPGGGG (in vivo)
- CDK6 (cyclin dependent kinase 6): T177 YSFQMALtSVVVTLW in Pkinase (in vitro)
- CDK9 (cyclin dependent kinase 9): S175 FGLARAFsLAkNSQP in Pkinase (in vivo and in vitro)
- CDK1 (cyclin dependent kinase 1): T161 GIPIRVytHEVVTLW in Pkinase (in vivo and in vitro)
- PCGF6 (polycomb group ring finger 6): S30 LPPPPPVsPPALTPA (in vitro)
- MCM2 (minichromosome maintenance complex component 2): S5 ___MAEssEsFtMAs (in vitro); S41 RtDALtssPGRDLPP (in vivo and in vitro); S13 EsFtMAssPAQRRRG (in vitro); S4 ____MAEssEsFtMA (in vitro); S108 DVEELtAsQREAAER in MCM2_N (in vitro); S40 RRtDALtssPGRDLP (in vitro); T59 EsEGLLGtEGPLEEE in MCM2_N (in vitro); S53 LPPFEDEsEGLLGtE in MCM2_N (in vitro); S139 RRGLLyDsDEEDEER in MCM2_N (in vivo and in vitro); S27 GNDPLtssPGRssRR (in vivo and in vitro); S7 _MAEssEsFtMAssP (in vitro)
- RARG (retinoic acid receptor gamma): S79 EMVPSsPsPPPPPRV (in vitro); S77 SEEMVPSsPsPPPPP (in vitro)
- CDK2 (cyclin dependent kinase 2): Y168 HEVVtLWyRAPEILL in Pkinase (in vitro); T160 GVPVRtytHEVVtLW in Pkinase (in vitro); S46 tETEGVPsTAIREIS in Pkinase (in vitro); T165 tytHEVVtLWyRAPE in Pkinase (in vitro)
- NR5A1 (nuclear receptor subfamily 5 group A member 1): S203 EYPEPYAsPPQPGLP (in vivo and in vitro)
- CDK11B (cyclin dependent kinase 11B): T595 GsPLKAytPVVVtLW in Pkinase (in vitro)
- ESR1 (estrogen receptor 1): S118 LHPPPQLsPFLQPHG in Oest_recep (in vivo and in vitro)
- POLR2A (RNA polymerase II subunit A): S1616 TPQSPSysPtsPsYS in RNA_pol_Rpb1_R (in vivo and in vitro); S1621 SysPtsPsYSPTSPS in RNA_pol_Rpb1_R (in vitro); S1619 SPSysPtsPsYSPTS in RNA_pol_Rpb1_R (in vivo and in vitro); S1878 sPKysPtsPtysPtt in RNA_pol_Rpb1_R (in vivo)
- ERCC3 (ERCC excision repair 3, TFIIH core complex helicase subunit): S90 HIFLEAFsPVYKYAQ in Helicase_C_3 (in vivo)
- OGFOD1 (2-oxoglutarate and iron dependent oxygenase domain containing 1): S256 FEPPIPRsPHIPQDH (in vivo and in vitro)
- SUPT5H (SPT5 homolog, DSIF elongation factor subunit): T784 MyGsGsrtPMyGsQt (in vitro); T775 tPMyGsQtPMyGsGs (in vitro); S782 tPMyGsGsrtPMyGs (in vitro); S773 GRtPMyGsQtPMyGs (in vitro)
